adenylate dimethylallyltransferase (cytokinin synthase)
KEGG ortholog K10760
Symbol: IPT
EC: 2.5.1.27, 2.5.1.112

Reactions catalysed:
- Dimethylallyl diphosphate + AMP <=> Diphosphate + N6-(delta2-Isopentenyl)-adenosine 5'-monophosphate (R04038)
- Dimethylallyl diphosphate + ATP <=> Isopentenyladenosine-5'-triphosphate + Diphosphate (R08051)
- Dimethylallyl diphosphate + ADP <=> Isopentenyladenosine-5'-diphosphate + Diphosphate (R08052)

Pathways:
- Zeatin biosynthesis (map00908)
- Metabolic pathways (map01100)
- Biosynthesis of secondary metabolites (map01110)

Functional classification:
- KEGG Orthology (KO) > Brite Hierarchies > Protein families: metabolism > Prenyltransferases
- Enzymes > 2. Transferases > 2.5  Transferring alkyl or aryl groups, other than methyl groups > 2.5.1  Transferring alkyl or aryl groups, other than methyl groups (only sub-subclass identified to date) > 2.5.1.27  adenylate dimethylallyltransferase (AMP-dependent)
- Enzymes > 2. Transferases > 2.5  Transferring alkyl or aryl groups, other than methyl groups > 2.5.1  Transferring alkyl or aryl groups, other than methyl groups (only sub-subclass identified to date) > 2.5.1.112  adenylate dimethylallyltransferase (ADP/ATP-dependent)
- Prenyltransferases > Compound prenylation > Adenosine phosphate isopentenyltransferase

Genes in model organisms:
- Arabidopsis thaliana (thale cress): IPT6, IPT1, IPT8, IPT7, IPT3, IPT4, IPT5
- Oryza sativa japonica (Japanese rice): 107275347, 107275425, 107276332, 107277295, 107278247, 4332870, 4334529, 4339535

Cross-references:
- GO: 0009824

References:
- Miyawaki K et al. Roles of Arabidopsis ATP/ADP isopentenyltransferases and tRNA isopentenyltransferases in cytokinin biosynthesis. Proc Natl Acad Sci U S A 103:16598-603 (2006) doi:10.1073/pnas.0603522103
- Sakano Y et al. Molecular cloning, expression, and characterization of adenylate isopentenyltransferase from hop (Humulus lupulus L.). Phytochemistry 65:2439-46 (2004) doi:10.1016/j.phytochem.2004.08.006
